Operon: ypjA
Organism: Escherichia coli K-12 MG1655
Source: RegulonDB 14.5
Location: 2778146-2782726, reverse strand
Promoter sequences: the transcription start is the capital letter

Genes in order:
1. ypjA (b2647): adhesin-like autotransporter YpjA

Transcription units:
- ypjA; repressed by GlaR. Weak evidence.
